Relations of Homo sapiens TRAV5 in Comparative Toxicogenomics Database, through Pathway Commons

TRAV5 is affected by tibolone [PMID 22217510].